dyclonine
Homo sapiens, Comparative Toxicogenomics Database, MeSH C100063

Dyclonine results in decreased activity of protein:
- ACHE (PMID 33844597)
- KCNH2 (PMID 28551711)

Interactions in context:
- dyclonine inhibits the reaction [SLC22A2 protein results in increased uptake of 4-(4-dimethylaminostyryl)-1-methylpyridinium] (PMID 21599003)
